Organism: Homo sapiens

Receptors in cell-cell communication lists:
1. GPBAR1 (G protein-coupled bile acid receptor 1): listed by MEBOCOST, MetaLinksDB; metabolite receptor; metabolite activation; metabolite binding; score 966
2. ABCC3 (ATP-binding cassette sub-family C member 3): listed by MetaLinksDB; metabolite activation; score 909
3. AR (Androgen receptor): listed by MetaLinksDB; metabolite binding; score 388
4. ESR1 (Estrogen receptor): listed by MetaLinksDB; metabolite binding; score 388
5. ESR2 (Estrogen receptor beta): listed by MetaLinksDB; metabolite binding; score 388
6. ESRRA (Steroid hormone receptor ERR1): listed by MetaLinksDB; metabolite binding; score 692
7. ESRRB (Steroid hormone receptor ERR2): listed by MetaLinksDB; metabolite binding; score 759
8. ESRRG (Estrogen-related receptor gamma): listed by MetaLinksDB; metabolite binding; score 957
9. NR0B1 (Nuclear receptor subfamily 0 group B member 1): listed by MetaLinksDB; metabolite binding; score 445
10. NR0B2 (Nuclear receptor subfamily 0 group B member 2): listed by MetaLinksDB; metabolite binding; score 716
11. NR1H2 (Oxysterols receptor LXR-beta): listed by MetaLinksDB; metabolite binding; score 451
12. NR1H3 (Oxysterols receptor LXR-alpha): listed by MetaLinksDB; metabolite binding; score 446
13. NR1H4 (Bile acid receptor): listed by MetaLinksDB; metabolite binding; score 907; metabolite activation
14. NR1I2 (Nuclear receptor subfamily 1 group I member 2): listed by MetaLinksDB; metabolite binding; score 486
15. NR1I3 (Nuclear receptor subfamily 1 group I member 3): listed by MetaLinksDB; metabolite binding; score 457
16. NR2C1 (Nuclear receptor subfamily 2 group C member 1): listed by MetaLinksDB; metabolite binding; score 388
17. NR2C2 (Nuclear receptor subfamily 2 group C member 2): listed by MetaLinksDB; metabolite binding; score 388
18. NR2E1 (Nuclear receptor subfamily 2 group E member 1): listed by MetaLinksDB; metabolite binding; score 388
19. NR2F1 (COUP transcription factor 1): listed by MetaLinksDB; metabolite binding; score 388
20. NR2F2 (COUP transcription factor 2): listed by MetaLinksDB; metabolite binding; score 388
21. NR2F6 (Nuclear receptor subfamily 2 group F member 6): listed by MetaLinksDB; metabolite binding; score 388
22. NR3C1 (Glucocorticoid receptor): listed by MetaLinksDB; metabolite binding; score 437
23. NR3C2 (Mineralocorticoid receptor): listed by MetaLinksDB; metabolite binding; score 388
24. NR6A1 (Nuclear receptor subfamily 6 group A member 1): listed by MetaLinksDB; metabolite binding; score 388
25. PGR (Progesterone receptor): listed by MetaLinksDB; metabolite binding; score 388
26. PPARD (Peroxisome proliferator-activated receptor delta): listed by MetaLinksDB; metabolite binding; score 388
27. PPARG (Peroxisome proliferator-activated receptor gamma): listed by MetaLinksDB; metabolite binding; score 480
28. RARA (Retinoic acid receptor alpha): listed by MetaLinksDB; metabolite binding; score 388
29. RARB (Retinoic acid receptor beta): listed by MetaLinksDB; metabolite binding; score 388
30. RARG (Retinoic acid receptor gamma): listed by MetaLinksDB; metabolite binding; score 388
31. RXRA (Retinoic acid receptor RXR-alpha): listed by MetaLinksDB; metabolite binding; score 433
32. RXRB (Retinoic acid receptor RXR-beta): listed by MetaLinksDB; metabolite binding; score 388
33. RXRG (Retinoic acid receptor RXR-gamma): listed by MetaLinksDB; metabolite binding; score 388
34. SLCO1B1 (Solute carrier organic anion transporter family member 1B1): listed by MetaLinksDB; metabolite activation; score 918
35. THRA (Thyroid hormone receptor alpha): listed by MetaLinksDB; metabolite binding; score 388
36. THRB (Thyroid hormone receptor beta): listed by MetaLinksDB; metabolite binding; score 388
37. VDR (Vitamin D3 receptor): listed by MetaLinksDB; metabolite binding; score 828

Ligand: Cholic acid